Schematic depiction on exogenous LIF mediated intra-cellular signaling pathways for robust self-renewal in mESCs
LIF signal in mouse embryonic stem cells. Satoshi Ohtsuka, et al. JAKSTAT. 2015;4(2):e1086520. PMC4802755, Figure 1

Schematic depiction on exogenous LIF mediated intra-cellular signaling pathways for robust self-renewal in mESCs. LIF activates at least 3 intra-cellular signaling pathways: Jak-Stat3, PI3K-Akt and Shp2-MAPK pathways. Upon LIF stimulation, Jaks (Jak1, Jak2, Jak3 and Tyk2) are activated by auto-phosphorylation. Activated Jaks induce downstream cascades. Stat3 is phosphorylated and activated by Jaks, and subsequently induces the expressions of various pluripotent associated genes. Activated PI3K-Akt by Jaks also positively regulates the genes. In contrast to these 2 pathways, activated MAPK pathway inhibits the expressions of the pluripotency associated genes both at transcriptional and post-transcriptional levels. In addition to signal mediated transcriptional regulation, activated Jak2 tunes the chromatin status through histone modification. Also, activated Erk1 and Erk2 directly interact with Klf2 and phosphorylate it, leading to ubiquitination and degradion of Klf2 via proteasomal pathway. Also, LIF-PI3K-Akt axis stabilizes c-myc via inhibiting Gsk3 activity.

Automatic matches of the figure's words to Homo sapiens gene names (unchecked): LIF, LIFR, STAT3, NANOG, SOX2
